(Gal)1 (Glc)2
KEGG glycan G09554

## Properties
  Mass: 504.4
  Composition: (Gal)1 (Glc)2

## Cross-references
  CCSD
  GlyTouCan: G92045DI
  JCGGDB: JCGG-STR014795
